alpha-D-Galactosyl-diphosphoundecaprenol (cpd02745) in ModelSEED biochemistry

formula C61H100O12P2, charge -2, mass 1086.0; SMILES CC(C)=CCC/C(C)=C/CC/C(C)=C/CC/C(C)=C\CC/C(C)=C\CC/C(C)=C\CC/C(C)=C\CC/C(C)=C\CC/C(C)=C\CC/C(C)=C\CC/C(C)=C\COP(=O)([O-])OP(=O)([O-])O[C@H]1O[C@H](CO)[C@H](O)[C@H](O)[C@H]1O; InChIKey WADQQVAMGZIDFQ-IKGTUSEWSA-L

Synonyms: 1-O-{[({[(2Z,6Z,10Z,14Z,18Z,22Z,26Z,30Z,34E,38E)-3,7,11,15,19,23,27,31,35,39,43-undecamethyltetratetraconta-2,6,10,14,18,22,26,30,34,38,42-undecaen-1-yl]oxy}phosphinato)oxy]phosphinato}-alpha-D-galactopyranose; alpha-D-Gal-PP-Und; alpha-D-galactosyl-di-trans,octa-cis-undecaprenyl diphosphate

KEGG C04507; MetaCyc CPD-191; ChEBI 138733

Formed in:
- UDP-galactose + Undecaprenylphosphate <=> UMP + alpha-D-Galactosyl-diphosphoundecaprenol (rxn01119, EC 2.7.8.6)
- UDP-galactose + di-trans,poly-cis-Undecaprenyl phosphate <=> UMP + alpha-D-Galactosyl-diphosphoundecaprenol (rxn39303)
- di-trans,poly-cis-Undecaprenyl phosphate + UDP-D-galactopyranose <=> UMP + alpha-D-Galactosyl-diphosphoundecaprenol (rxn43103, EC 2.7.8.6)
Consumed in:
- dTDP-rhamnose + alpha-D-Galactosyl-diphosphoundecaprenol <=> H+ + dTDP + alpha-L-Rhamnosyl-(1->3)-alpha-D-galactosyl-diphosphoundecaprenol (rxn14115, EC 2.4.1.-)
- GDP-mannose + alpha-D-Galactosyl-diphosphoundecaprenol <=> GDP + H+ + alpha-D-mannosyl-(1->3)-alpha-D-galactosyl-diphospho-di-trans,octa-cis-undecaprenol (rxn56208)
- UDP-D-galacto-1,4-furanose + alpha-D-Galactosyl-diphosphoundecaprenol <=> UDP + H+ + beta-D-Galf-(1->3)-alpha-D-Gal-PP-Und (rxn58575)
- UDP-glucose + alpha-D-Galactosyl-diphosphoundecaprenol <=> UDP + H+ + beta-D-Glc-(1->3)-alpha-D-Gal-PP-Und (rxn60547)